Regulated entity: PKP1
Type: protein
Organism: Homo sapiens
Identifier: Q13835
Protein name: Plakophilin-1

Curated causal relations that act on it:
1. AKT2 (RAC-beta serine/threonine-protein kinase) stabilizes PKP1 by phosphorylation at Thr171 (RGTLRKGtLGSKGQK), Ser174 (LRKGTLGsKGQKTTQ), Ser185 (KTTQNRYsFYSTCSG), Ser191 (YSFYSTCsGQKAIKK), Thr180 (GSKGQKTtQNRYSFY), Ser118 (EPDNRRFsSYSQMEN), Thr189 (NRYSFYStCSGQKAI), Thr179 (LGSKGQKtTQNRYSF), Ser188 (QNRYSFYsTCSGQKA), Thr166 (LYCDPRGtLRKGTLG).
  Evidence (PMID 23444369; in vitro): Akt2 phosphorylates PKP1 in vitro. Phosphorylated PKP1 is more resistant to degradation. PKP1 phosphorylation sites identified by peptide microarray analyses and mass spectrometry.